SBML model, repository sybila/biodivine-boolean-models: source.multivalued (part 3 of 3)

This logical model for the core cell cycle engine of the budding yeast is based on the differential published by Chen et al (2004). This model is based on the antagonism between mitotic cyclins (Clb2 and Clb5) and G1 stabilizers (Cdh1 and the CKI). When mass increases above a certain threshold, G1 cyclins accumulate high enough to inhibit the G1 stabilizers, and thus indirectly activate the mitotic cyclins, thereby promoting entry into the S phase and mitosis. Clb2 triggers exit from mitosis and its own destruction, by activating Cdc20, and indirectly activates the G1 stabilizers through the release of the phosphatase Cdc14. In addition, the model integrates a checkpoint mechanism that monitors DNA replication and spindle formation.
Using well deﬁned logical rules for the updating of each considered regulatory node, the simulation of this model qualitatively recapitulates the wild-type sequence of events the cell has to go through to be considered viable. Over a hundred of different mutants (gene knock-outs, partial loss-of-functions, temperature-sensitive mutations, over- or ectopic expressions) or perturbations (e.g. culture in galactose- or glucose-rich medium) have been analysed experimentally and reported in the literature.
Over 130 of these mutants have been successfully accounted for by Chen et al.'s model. In the present article, we set out to reproduce these results with our logical version of the model. Consistency of the mutant phenotypes is evaluated qualitatively in term of viability (cf infra), or arrest in a particular phase of the cell cycle. Dynamical analysis of most of the individual or multiple leads to results consistent with reported phenotypes, as well as with the results published by Chen et al..
Cell viability rule in terms of sequence of events: firing of the origins of replication (ORI goes up), spindle alignment (SPN goes up), separase activation (or inhibition of the securin, Pds1 goes down), division (MITOSIS goes up to level 2) after the formation of a bud (BUD must have reached value 1, although it goes down afterwards before cell division), and origin relicensing (ORI goes down).
Cell cycle phases: G0/G1: low Clb5 and Clb2 activity (either =0 or sequestered by Sic1 / Cdc6) S/G2: high Clb5 activity (i.e. not sequestered by the CKI), low Clb2. M: high Clb2 activity prophase / metaphase: low Esp1 activity (high Pds1) anaphase / telophase: high Esp1 activity (low Pds1)

ic1 = 0 and Cdc6 = 1 and Clb5 <= 1 and Clb2 >= 2 and Net1 = 1 and Cdc14 >= 2 or Cln3 = 1 and Bck2 >= 1 and Cln2 = 0 and Swi5 = 0 and Sic1 = 0 and Cdc6 = 1 and Clb5 >= 2 and Net1 <= 1 and Cdc14 = 3 or Cln3 = 1 and Bck2 >= 1 and Cln2 = 0 and Swi5 = 0 and Sic1 = 1 and Clb5 <= 1 and Clb2 <= 1 or Cln3 = 1 and Bck2 >= 1 and Cln2 = 0 and Swi5 = 0 and Sic1 = 1 and Clb5 <= 1 and Clb2 >= 2 and Net1 = 0 and Cdc14 >= 1 or Cln3 = 1 and Bck2 >= 1 and Cln2 = 0 and Swi5 = 0 and Sic1 = 1 and Clb5 <= 1 and Clb2 >= 2 and Net1 = 1 and Cdc14 >= 2 or Cln3 = 1 and Bck2 >= 1 and Cln2 = 0 and Swi5 = 0 and Sic1 = 1 and Clb5 >= 2 and Net1 = 0 and Cdc14 >= 1 or Cln3 = 1 and Bck2 >= 1 and Cln2 = 0 and Swi5 = 0 and Sic1 = 1 and Clb5 >= 2 and Net1 = 1 and Cdc14 >= 2 or Cln3 = 1 and Bck2 >= 1 and Cln2 = 0 and Swi5 = 1 and Sic1 = 0 and Cdc6 = 0 and Clb5 <= 1 and Clb2 <= 1 or Cln3 = 1 and Bck2 >= 1 and Cln2 = 0 and Swi5 = 1 and Sic1 = 0 and Cdc6 = 0 and Clb5 <= 1 and Clb2 = 2 and Net1 = 0 and Cdc14 >= 1 or Cln3 = 1 and Bck2 >= 1 and Cln2 = 0 and Swi5 = 1 and Sic1 = 0 and Cdc6 = 0 and Clb5 <= 1 and Clb2 = 2 and Net1 = 1 and Cdc14 >= 2 or Cln3 = 1 and Bck2 >= 1 and Cln2 = 0 and Swi5 = 1 and Sic1 = 0 and Cdc6 = 0 and Clb5 <= 1 and Clb2 = 3 and Net1 <= 1 and Cdc14 = 3 or Cln3 = 1 and Bck2 >= 1 and Cln2 = 0 and Swi5 = 1 and Sic1 = 0 and Cdc6 = 0 and Clb5 >= 2 and Clb2 <= 2 and Net1 = 0 and Cdc14 >= 1 or Cln3 = 1 and Bck2 >= 1 and Cln2 = 0 and Swi5 = 1 and Sic1 = 0 and Cdc6 = 0 and Clb5 >= 2 and Clb2 <= 2 and Net1 = 1 and Cdc14 >= 2 or Cln3 = 1 and Bck2 >= 1 and Cln2 = 0 and Swi5 = 1 and Sic1 = 0 and Cdc6 = 0 and Clb5 >= 2 and Clb2 = 3 and Net1 <= 1 and Cdc14 = 3 or Cln3 = 1 and Bck2 >= 1 and Cln2 = 0 and Swi5 = 1 and Sic1 = 0 and Cdc6 = 1 and Clb5 <= 1 or Cln3 = 1 and Bck2 >= 1 and Cln2 = 0 and Swi5 = 1 and Sic1 = 0 and Cdc6 = 1 and Clb5 >= 2 and Net1 = 0 and Cdc14 >= 1 or Cln3 = 1 and Bck2 >= 1 and Cln2 = 0 and Swi5 = 1 and Sic1 = 0 and Cdc6 = 1 and Clb5 >= 2 and Net1 = 1 and Cdc14 >= 2 or Cln3 = 1 and Bck2 >= 1 and Cln2 = 0 and Swi5 = 1 and Sic1 = 1 and Clb5 <= 2 or Cln3 = 1 and Bck2 >= 1 and Cln2 = 0 and Swi5 = 1 and Sic1 = 1 and Clb5 = 3 and Clb2 <= 2 or Cln3 = 1 and Bck2 >= 1 and Cln2 = 0 and Swi5 = 1 and Sic1 = 1 and Clb5 = 3 and Clb2 = 3 and Net1 = 0 and Cdc14 >= 1 or Cln3 = 1 and Bck2 >= 1 and Cln2 = 0 and Swi5 = 1 and Sic1 = 1 and Clb5 = 3 and Clb2 = 3 and Net1 = 1 and Cdc14 >= 2 or Cln3 = 1 and Bck2 >= 1 and Cln2 = 1 and Swi5 = 0 and Clb5 <= 1 and Net1 <= 1 and Cdc14 = 3 or Cln3 = 1 and Bck2 >= 1 and Cln2 = 1 and Swi5 = 0 and Clb5 >= 2 and Clb2 <= 1 and Net1 <= 1 and Cdc14 = 3 or Cln3 = 1 and Bck2 >= 1 and Cln2 = 1 and Swi5 = 1 and Sic1 = 0 and Cdc6 = 0 and Clb5 <= 1 and Clb2 <= 1 or Cln3 = 1 and Bck2 >= 1 and Cln2 = 1 and Swi5 = 1 and Sic1 = 0 and Cdc6 = 0 and Clb5 <= 1 and Clb2 = 2 and Net1 = 0 and Cdc14 >= 1 or Cln3 = 1 and Bck2 >= 1 and Cln2 = 1 and Swi5 = 1 and Sic1 = 0 and Cdc6 = 0 and Clb5 <= 1 and Clb2 = 2 and Net1 = 1 and Cdc14 >= 2 or Cln3 = 1 and Bck2 >= 1 and Cln2 = 1 and Swi5 = 1 and Sic1 = 0 and Cdc6 = 0 and Clb5 <= 1 and Clb2 = 3 and Net1 <= 1 and Cdc14 = 3 or Cln3 = 1 and Bck2 >= 1 and Cln2 = 1 and Swi5 = 1 and Sic1 = 0 and Cdc6 = 0 and Clb5 >= 2 and Clb2 <= 1 and Net1 = 0 and Cdc14 >= 1 or Cln3 = 1 and Bck2 >= 1 and Cln2 = 1 and Swi5 = 1 and Sic1 = 0 and Cdc6 = 0 and Clb5 >= 2 and Clb2 <= 1 and Net1 = 1 and Cdc14 >= 2 or Cln3 = 1 and Bck2 >= 1 and Cln2 = 1 and Swi5 = 1 and Sic1 = 0 and Cdc6 = 1 and Clb5 <= 1 and Clb2 <= 2 or Cln3 = 1 and Bck2 >= 1 and Cln2 = 1 and Swi5 = 1 and Sic1 = 0 and Cdc6 = 1 and Clb5 <= 1 and Clb2 = 3 and Net1 = 0 and Cdc14 >= 1 or Cln3 = 1 and Bck2 >= 1 and Cln2 = 1 and Swi5 = 1 and Sic1 = 0 and Cdc6 = 1 and Clb5 <= 1 and Clb2 = 3 and Net1 = 1 and Cdc14 >= 2 or Cln3 = 1 and Bck2 >= 1 and Cln2 = 1 and Swi5 = 1 and Sic1 = 0 and Cdc6 = 1 and Clb5 >= 2 and Net1 = 0 and Cdc14 >= 1 or Cln3 = 1 and Bck2 >= 1 and Cln2 = 1 and Swi5 = 1 and Sic1 = 0 and Cdc6 = 1 and Clb5 >= 2 and Net1 = 1 and Cdc14 >= 2 or Cln3 = 1 and Bck2 >= 1 and Cln2 = 1 and Swi5 = 1 and Sic1 = 1 and Clb5 <= 1 and Clb2 <= 2 or Cln3 = 1 and Bck2 >= 1 and Cln2 = 1 and Swi5 = 1 and Sic1 = 1 and Clb5 <= 1 and Clb2 = 3 and Net1 = 0 and Cdc14 >= 1 or Cln3 = 1 and Bck2 >= 1 and Cln2 = 1 and Swi5 = 1 and Sic1 = 1 and Clb5 <= 1 and Clb2 = 3 and Net1 = 1 and Cdc14 >= 2 or Cln3 = 1 and Bck2 >= 1 and Cln2 = 1 and Swi5 = 1 and Sic1 = 1 and Clb5 = 2 and Clb2 <= 1 or Cln3 = 1 and Bck2 >= 1 and Cln2 = 1 and Swi5 = 1 and Sic1 = 1 and Clb5 = 2 and Clb2 >= 2 and Net1 = 0 and Cdc14 >= 1 or Cln3 = 1 and Bck2 >= 1 and Cln2 = 1 and Swi5 = 1 and Sic1 = 1 and Clb5 = 2 and Clb2 >= 2 and Net1 = 1 and Cdc14 >= 2 or Cln3 = 1 and Bck2 >= 1 and Cln2 = 1 and Swi5 = 1 and Sic1 = 1 and Clb5 = 3 and Net1 = 0 and Cdc14 >= 1 or Cln3 = 1 and Bck2 >= 1 and Cln2 = 1 and Swi5 = 1 and Sic1 = 1 and Clb5 = 3 and Net1 = 1 and Cdc14 >= 2; otherwise 0
   inputs: Cln3 (inhibits), Bck2 (inhibits), Cln2 (inhibits), Swi5 (activates), Sic1 (activates), Cdc6 (activates), Clb5 (inhibits), Clb2 (inhibits), Net1 (inhibits), Cdc14 (activates)
- Clb5: level 1 if MBF_SBF = 1 and Cdc20 >= 2 and MASS = 1; level 2 if MBF_SBF = 1 and Cdc20 <= 1 and MASS = 1; otherwise 0
   inputs: MBF_SBF (activates), Cdc20 (inhibits), MASS (activates)
- Clb2: level 2 if Mcm1 = 0 and Cdc20 <= 1 and Cdh1 = 0 and MASS = 1 or Mcm1 = 1 and Cdc20 = 2 and Cdh1 = 0 and MASS = 1; level 3 if Mcm1 = 1 and Cdc20 <= 1 and Cdh1 = 0 and MASS = 1; otherwise 0
   inputs: Mcm1 (activates), Cdc20 (inhibits), Cdh1 (inhibits), MASS (activates)
- Mcm1: level 1 if Sic1 = 0 and Cdc6 = 0 and Clb2 >= 1; otherwise 0
   inputs: Sic1 (inhibits), Cdc6 (inhibits), Clb2 (activates)
- Mad2: level 1 if ORI = 1 and SPN = 0; otherwise 0
   inputs: ORI (activates), SPN (inhibits)
- Cdc20: level 1 if Sic1 = 0 and Cdc6 = 0 and Clb2 <= 1 and Mcm1 = 1 and Mad2 = 0 or Sic1 = 0 and Cdc6 = 1 and Mcm1 = 1 and Mad2 = 0 or Sic1 = 1 and Mcm1 = 1 and Mad2 = 0; level 2 if Sic1 = 0 and Cdc6 = 0 and Clb2 >= 2 and Mcm1 = 1 and Mad2 = 0; otherwise 0
   inputs: Sic1 (inhibits), Cdc6 (inhibits), Clb2 (activates), Mcm1 (activates), Mad2 (inhibits)
- PPX: level 1 if Cdc20 = 0 and Pds1 = 1; otherwise 0
   inputs: Cdc20 (inhibits), Pds1 (activates)
- Bub2_Bfa1: level 1 if ORI = 1 and SPN = 0; otherwise 0
   inputs: ORI (activates), SPN (inhibits)
- Lte1: level 1 if Sic1 = 0 and Cdc6 = 0 and Clb2 <= 1 and SPN = 1 or Sic1 = 0 and Cdc6 = 0 and Clb2 >= 2 or Sic1 = 0 and Cdc6 = 1 and SPN = 1 or Sic1 = 1 and SPN = 1; otherwise 0
   inputs: Sic1 (inhibits), Cdc6 (inhibits), Clb2 (activates), SPN (activates)
- Tem1: level 1 if Lte1 = 1; otherwise 0
   inputs: Lte1 (activates)
- Cdc15: otherwise 1
- Net1: level 1 if PPX = 0 and Bub2_Bfa1 = 0 and Tem1 = 0 and Cdc15 <= 1 or PPX = 0 and Bub2_Bfa1 = 0 and Tem1 = 1 and Cdc15 = 0 or PPX = 0 and Bub2_Bfa1 = 1 or PPX = 1; otherwise 0
   inputs: PPX (activates), Bub2_Bfa1 (activates), Tem1 (inhibits), Cdc15 (inhibits)
- Cdc14: otherwise 1
- Cdh1: level 1 if Cln3 = 0 and Sic1 = 0 and Cdc6 = 0 and Clb5 <= 1 and Clb2 <= 1 or Cln3 = 0 and Sic1 = 0 and Cdc6 = 0 and Clb5 <= 1 and Clb2 >= 2 and Net1 = 0 and Cdc14 >= 1 or Cln3 = 0 and Sic1 = 0 and Cdc6 = 0 and Clb5 <= 1 and Clb2 >= 2 and Net1 = 1 and Cdc14 >= 2 or Cln3 = 0 and Sic1 = 0 and Cdc6 = 0 and Clb5 >= 2 and Net1 = 0 and Cdc14 >= 1 or Cln3 = 0 and Sic1 = 0 and Cdc6 = 0 and Clb5 >= 2 and Net1 = 1 and Cdc14 >= 2 or Cln3 = 0 and Sic1 = 0 and Cdc6 = 1 and Clb5 <= 1 or Cln3 = 0 and Sic1 = 0 and Cdc6 = 1 and Clb5 >= 2 and Net1 = 0 and Cdc14 >= 1 or Cln3 = 0 and Sic1 = 0 and Cdc6 = 1 and Clb5 >= 2 and Net1 = 1 and Cdc14 >= 2 or Cln3 = 0 and Sic1 = 1 or Cln3 = 1 and Cln2 = 0 and Sic1 = 0 and Cdc6 = 0 and Clb5 <= 1 and Clb2 <= 1 or Cln3 = 1 and Cln2 = 0 and Sic1 = 0 and Cdc6 = 0 and Clb5 <= 1 and Clb2 >= 2 and Net1 = 0 and Cdc14 >= 1 or Cln3 = 1 and Cln2 = 0 and Sic1 = 0 and Cdc6 = 0 and Clb5 <= 1 and Clb2 >= 2 and Net1 = 1 and Cdc14 >= 2 or Cln3 = 1 and Cln2 = 0 and Sic1 = 0 and Cdc6 = 0 and Clb5 >= 2 and Clb2 <= 1 and Net1 = 0 and Cdc14 >= 1 or Cln3 = 1 and Cln2 = 0 and Sic1 = 0 and Cdc6 = 0 and Clb5 >= 2 and Clb2 <= 1 and Net1 = 1 and Cdc14 >= 2 or Cln3 = 1 and Cln2 = 0 and Sic1 = 0 and Cdc6 = 0 and Clb5 >= 2 and Clb2 >= 2 and Net1 <= 1 and Cdc14 = 3 or Cln3 = 1 and Cln2 = 0 and Sic1 = 0 and Cdc6 = 1 and Clb5 <= 1 or Cln3 = 1 and Cln2 = 0 and Sic1 = 0 and Cdc6 = 1 and Clb5 >= 2 and Net1 = 0 and Cdc14 >= 1 or Cln3 = 1 and Cln2 = 0 and Sic1 = 0 and Cdc6 = 1 and Clb5 >= 2 and Net1 = 1 and Cdc14 >= 2 or Cln3 = 1 and Cln2 = 0 and Sic1 = 1 or Cln3 = 1 and Cln2 = 1 and Sic1 = 0 and Cdc6 = 0 and Clb5 <= 1 and Clb2 <= 2 and Net1 = 0 and Cdc14 >= 1 or Cln3 = 1 and Cln2 = 1 and Sic1 = 0 and Cdc6 = 0 and Clb5 <= 1 and Clb2 <= 2 and Net1 = 1 and Cdc14 >= 2 or Cln3 = 1 and Cln2 = 1 and Sic1 = 0 and Cdc6 = 0 and Clb5 >= 2 and Clb2 <= 1 and Net1 <= 1 and Cdc14 = 3 or Cln3 = 1 and Cln2 = 1 and Sic1 = 0 and Cdc6 = 1 and Clb5 <= 1 and Net1 = 0 and Cdc14 >= 1 or Cln3 = 1 and Cln2 = 1 and Sic1 = 0 and Cdc6 = 1 and Clb5 <= 1 and Net1 = 1 and Cdc14 >= 2 or Cln3 = 1 and Cln2 = 1 and Sic1 = 0 and Cdc6 = 1 and Clb5 >= 2 and Net1 <= 1 and Cdc14 = 3 or Cln3 = 1 and Cln2 = 1 and Sic1 = 1 and Net1 = 0 and Cdc14 >= 1 or Cln3 = 1 and Cln2 = 1 and Sic1 = 1 and Net1 = 1 and Cdc14 >= 2; otherwise 0
   inputs: Cln3 (inhibits), Cln2 (inhibits), Sic1 (activates), Cdc6 (activates), Clb5 (inhibits), Clb2 (inhibits), Net1 (inhibits), Cdc14 (activates)
- BUD: level 1 if Cln2 = 0 and Sic1 = 0 and Clb5 >= 2 and CYTOKINESIS <= 1 or Cln2 = 1 and CYTOKINESIS <= 1; otherwise 0
   inputs: Cln2 (activates), Sic1 (inhibits), Clb5 (activates), CYTOKINESIS (inhibits)
- ORI: level 1 if Sic1 = 0 and Cdc6 = 0 and Clb5 = 0 and Clb2 = 1 and ORI = 1 or Sic1 = 0 and Cdc6 = 0 and Clb5 = 0 and Clb2 >= 2 or Sic1 = 0 and Cdc6 = 0 and Clb5 >= 1 or Sic1 = 0 and Cdc6 = 1 and Clb5 = 0 and Clb2 = 3 and ORI = 1 or Sic1 = 0 and Cdc6 = 1 and Clb5 >= 1 or Sic1 = 1 and Clb5 <= 2 and Clb2 = 3 and ORI = 1 or Sic1 = 1 and Clb5 = 3 and ORI = 1; otherwise 0
   inputs: Sic1 (inhibits), Cdc6 (inhibits), Clb5 (activates), Clb2 (activates), ORI (activates)
- SPN: level 1 if Sic1 = 0 and Cdc6 = 0 and Clb2 >= 2 and CYTOKINESIS <= 1; otherwise 0
   inputs: Sic1 (inhibits), Cdc6 (inhibits), Clb2 (activates), CYTOKINESIS (inhibits)
- Pds1: level 1 if MBF_SBF = 0 and Mcm1 = 1 and Cdc20 = 0 and Cdh1 = 0 or MBF_SBF = 1 and Mcm1 = 0 and Cdc20 = 0 and Cdh1 = 0 or MBF_SBF = 1 and Mcm1 = 1 and Cdc20 = 0; otherwise 0
   inputs: MBF_SBF (activates), Mcm1 (activates), Cdc20 (inhibits), Cdh1 (inhibits)
- Esp1: level 1 if Pds1 = 0; otherwise 0
   inputs: Pds1 (inhibits)
- MASS: level 1 if CYTOKINESIS <= 1; otherwise 0
   inputs: CYTOKINESIS (inhibits)
- CYTOKINESIS: level 1 if Sic1 = 0 and Cdc6 = 0 and Clb2 >= 2 and MASS = 1; level 2 if Sic1 = 0 and Cdc6 = 0 and Clb2 = 1 and MASS = 1 and CYTOKINESIS >= 1 or Sic1 = 0 and Cdc6 = 1 and Clb2 >= 1 and MASS = 1 and CYTOKINESIS >= 1 or Sic1 = 1 and Clb2 >= 1 and MASS = 1 and CYTOKINESIS >= 1; otherwise 0
   inputs: Sic1 (dual effect), Cdc6 (dual effect), Clb2 (dual effect), MASS (activates), CYTOKINESIS (activates)